MNXR173139: 3-beta-D-glucosyl-D-glucose:phosphate alpha-D-glucosyltransferase

Reaction: alpha-D-glucose + alpha-D-glucose 1-phosphate = beta-D-glucosyl-(1->3)-D-glucose + phosphate
Mass and charge balanced.
Compounds:
- alpha-D-glucose (MNXM1105027; chebi:17925), C6H12O6, charge 0, SMILES OC[C@H]1O[C@H](O)[C@H](O)[C@@H](O)[C@@H]1O
- alpha-D-glucose 1-phosphate (MNXM1364214; chebi:58601), C6H11O9P, charge -2, SMILES O=P([O-])([O-])O[C@H]1O[C@H](CO)[C@@H](O)[C@H](O)[C@H]1O
- beta-D-glucosyl-(1->3)-D-glucose (MNXM732730; chebi:18411), C12H22O11, charge 0, SMILES OC[C@H]1O[C@@H](O[C@H]2[C@H](O)[C@@H](CO)OC(O)[C@@H]2O)[C@H](O)[C@@H](O)[C@@H]1O
- phosphate (MNXM9; chebi:43474), HO4P, charge -2, SMILES [H]OP(=O)([O-])[O-]
EC numbers: 2.4.1.31 (laminaribiose phosphorylase)

The same reaction in each source database:
- ModelSEED rxn15101 (3-beta-D-glucosyl-D-glucose:phosphate alpha-D-glucosyltransferase; R06058): Phosphate + Laminariaceae = Glucose-1-phosphate + alpha-D-Glucose
